CGP 20712A
Oryctolagus cuniculus, Comparative Toxicogenomics Database, MeSH C049763

CGP 20712A binds to protein:
- ADRB1 (PMID 2462161)

Interactions in context:
- CGP 20712A inhibits the reaction [CGP 12177 binds to ADRB1 protein] (PMID 2462161)
